FXR1
Type: protein
Organism: Homo sapiens
Identifier: P51114
Protein name: RNA-binding protein FXR1

Curated causal relations that act on it:
1. PAK1 (Serine/threonine-protein kinase PAK 1) up-regulates the activity of FXR1 by phosphorylation at Ser420 (SERKDELsDWSLAGE).
  Evidence (PMID 20417602; Chlorocebus aethiops, COS-7 cell; done): Identification of Ser420 in FXR1 as a PAK1 Kinase Target. During zebrafish muscle development, FXR1 Ser420 phosphorylation is needed for protein function.
2. FBXO4 (F-box only protein 4) destabilizes FXR1 by binding.
  Evidence (PMID 29142209; Homo sapiens, HEK-293 cell): Fbxo4-mediated degradation of Fxr1 suppresses tumorigenesis in head and neck squamous cell carcinomaThe Fbxo4 tumour suppressor is a component of an Skp1-Cul1-F-box E3 ligase for which two substrates are known. Here we show purification of SCFFbxo4 complexes results in the identification of fragile X protein family (FMRP, Fxr1 and Fxr2) as binding partners. Biochemical and functional analyses reveal that Fxr1 is a direct substrate of SCFFbxo4.
3. Cullin 1-RBX1-Skp1 (complex: RBX1, SKP1, CUL1) destabilizes FXR1 by polyubiquitination.
  Evidence (PMID 29142209; Homo sapiens, HEK-293 cell): Fbxo4-mediated degradation of Fxr1 suppresses tumorigenesis in head and neck squamous cell carcinomaThe Fbxo4 tumour suppressor is a component of an Skp1-Cul1-F-box E3 ligase for which two substrates are known. Here we show purification of SCFFbxo4 complexes results in the identification of fragile X protein family (FMRP, Fxr1 and Fxr2) as binding partners. Biochemical and functional analyses reveal that Fxr1 is a direct substrate of SCFFbxo4.